Systems Analysis Reveals Ageing-Related Perturbations in Retinoids and Sex Hormones in Alzheimer’s and Parkinson’s Diseases
Systems Analysis Reveals Ageing-Related Perturbations in Retinoids and Sex Hormones in Alzheimer’s and Parkinson’s Diseases. Simon Lam, et al. Biomedicines. 2021 Oct;9(10):1310. PMC8533098, F3

Metabolic characterisation of AD and PD subclasses. Flux balance analysis (FBA) was performed on iADPD1-3 genome-scale metabolic models (GEMs), and flux values were compared with those of iADPDControl. Key metabolites and reactions within the androgen metabolism pathway are shown and key dysregulations are displayed as coloured arrows: red indicates increased flux compared to iADPDControl; blue indicates decreased flux compared to iADPDControl. Dysregulations associated to each GEM are shown in coloured boxes. The dashed line indicates multiple reactions are involved. Human Metabolic Reactions (HMR) identifiers are shown for androgen metabolism reactions with dysregulated fluxes. For full data, refer to .
